An enzyme

Reaction:
S-adenosyl-L-methionine + anthranilate = S-adenosyl-L-homocysteine + N-methylanthranilate

Reactions in KEGG:
S-Adenosyl-L-methionine + Anthranilate <=> S-Adenosyl-L-homocysteine + N-Methylanthranilate (R00984)

Substrates:
S-adenosyl-L-methionine; anthranilate

Products:
S-adenosyl-L-homocysteine; N-methylanthranilate

Pathways:
Biosynthesis of various alkaloids (map00996)
Biosynthesis of secondary metabolites (map01110)

This enzyme is anthranilate N-methyltransferase.
EC 2.1.1.111
Class: Transferases > Transferring one-carbon groups > Methyltransferases
Systematic name: S-adenosyl-L-methionine:anthranilate N-methyltransferase
Also called: anthranilic acid N-methyltransferase

Comment:
Involved in the biosynthesis of acridine alkaloids in plant tissues.

Orthologs:
anthranilate N-methyltransferase (ANMT, K12643)

History:
EC 2.1.1.111 created 1992

References:
Eilert U and Wolters B. Elicitor induction of S-adenosyl-L-methionine-anthranilic acid N-methyltransferase activity in cell-suspension and organ-cultures of Ruta graveolens L. Plant Cell, Tissue Organ Cult 18:1-18 (1989)
